Decreased, Prolactin leads to Agonism, Estrogen receptor
Key event relationship 3524, AOP-Wiki
Upstream event: Decreased, Prolactin
Downstream event: Agonism, Estrogen receptor

Part of:
- Increased dopaminergic activity leading to endometrial adenocarcinomas (in Wistar rat) (AOP 112)